SLC5A9 (Homo sapiens): relations recorded in HumanCyc
These relations were computed from reaction records, so a cited paper may support only one of the underlying steps.

SLC5A9 catalyses a step that follows the step catalysed by ATP1A1 [PMID 1372904, 1415574, 2430951, 2477373, 2559024, 2838329 and 24 more]; ATP1A2 [PMID 1372904, 1415574, 2430951, 2477373, 2559024, 2838329 and 24 more]; ATP1A3 [PMID 1372904, 1415574, 2430951, 2477373, 2559024, 2838329 and 24 more]; ATP1A4 [PMID 1372904, 1415574, 2430951, 2477373, 2559024, 2838329 and 24 more]; ATP1B1 [PMID 1372904, 1415574, 2430951, 2477373, 2559024, 2838329 and 24 more]; ATP1B2 [PMID 1372904, 1415574, 2430951, 2477373, 2559024, 2838329 and 24 more]; ATP1B3 [PMID 1372904, 1415574, 2430951, 2477373, 2559024, 2838329 and 24 more]; FXYD2 [PMID 1415574, 2430951, 2477373, 2559024, 2838329, 8798450 and 14 more]; NKAIN1; NKAIN2; NKAIN3; NKAIN4; SLC24A2 [PMID 1372904, 1415574, 7537337, 7789985, 8282810, 9478004 and 10 more]; SLC24A3 [PMID 1372904, 1415574, 7537337, 7789985, 8282810, 9478004 and 10 more]; SLC24A4; SLC24A5; SLC8A1; SLC8A2 [PMID 1372904, 1415574, 2484986, 7537337, 7789985, 8282810 and 6 more].
SLC5A9 catalyses a step that precedes the step catalysed by ATP1A1 [PMID 1372904, 1415574, 2430951, 2477373, 2559024, 2838329 and 24 more]; ATP1A2 [PMID 1372904, 1415574, 2430951, 2477373, 2559024, 2838329 and 24 more]; ATP1A3 [PMID 1372904, 1415574, 2430951, 2477373, 2559024, 2838329 and 24 more]; ATP1A4 [PMID 1372904, 1415574, 2430951, 2477373, 2559024, 2838329 and 24 more]; ATP1B1 [PMID 1372904, 1415574, 2430951, 2477373, 2559024, 2838329 and 24 more]; ATP1B2 [PMID 1372904, 1415574, 2430951, 2477373, 2559024, 2838329 and 24 more]; ATP1B3 [PMID 1372904, 1415574, 2430951, 2477373, 2559024, 2838329 and 24 more]; FXYD2 [PMID 1415574, 2430951, 2477373, 2559024, 2838329, 8798450 and 14 more]; NKAIN1; NKAIN2; NKAIN3; NKAIN4; SLC24A2 [PMID 1372904, 1415574, 7537337, 7789985, 8282810, 9478004 and 10 more]; SLC24A3 [PMID 1372904, 1415574, 7537337, 7789985, 8282810, 9478004 and 10 more]; SLC24A4; SLC24A5 [PMID 1415574, 11133510, 12590146, 12885248, 14614622, 15607332 and 4 more]; SLC8A1; SLC8A2 [PMID 1372904, 1415574, 2484986, 7537337, 7789985, 8282810 and 6 more].
SLC5A9 controls transport of the chemical D-glucose; sodium(1+) [PMID 1415574, 11133510, 12590146, 12885248, 14614622, 15607332 and 1 more].